# Testosterone (JAN/USP)
KEGG drug D00075
Also called: Androderm (TN); Androgel (TN); Axiron (TN); Striant (TN); Testim (TN)

[Properties]
* Formula: C19H28O2
* Exact mass: 288.2089
* Mol weight: 288.42

[Efficacy]
* Replenisher (androgen), Androgen receptor agonist

[Diseases]
* Hypogonadotropic hypogonadism

[Targets]
* NR3C4 (AR)

[Pathways of the targets]
* Oocyte meiosis (hsa04114)

[Class]
* Hormonal agent
* DG01590  Androgen receptor agonist
* DG02006  Testosterone

[Products]
* TESTOSTERONE (Actavis Pharma), TESTOSTERONE (Actavis Pharma), TESTOSTERONE (Actavis Pharma), TESTOSTERONE (Actavis Pharma), TESTOSTERONE (Actavis Pharma), TESTOSTERONE (Alembic Pharmaceuticals), TESTOSTERONE (Alembic Pharmaceuticals), TESTOSTERONE (Aleor Dermaceuticals Limited), TESTOSTERONE (Aleor Dermaceuticals Limited), TESTOSTERONE (Amneal Pharmaceuticals NY LLC), TESTOSTERONE (Bryant Ranch Prepack), TESTOSTERONE (Bryant Ranch Prepack), TESTOSTERONE (Bryant Ranch Prepack), TESTOSTERONE (Bryant Ranch Prepack), TESTOSTERONE (Cipla USA), TESTOSTERONE (Dash Pharmaceuticals LLC), TESTOSTERONE (Dr. Reddy's Laboratories), TESTOPEL (Endo Pharmaceuticals), TESTOSTERONE (Lupin Pharmaceuticals), TESTOSTERONE (Lupin Pharmaceuticals), TESTOSTERONE (Northstar RxLLC), TESTOSTERONE (Padagis Israel Pharmaceuticals), TESTOSTERONE (Padagis Israel Pharmaceuticals), TESTOSTERONE (Par Pharmaceutical), TESTOSTERONE (Par Pharmaceutical), TESTOSTERONE (TWi Pharmaceuticals), TESTOSTERONE (TWi Pharmaceuticals), TESTOSTERONE (Upsher-Smith Laboratories), TESTOSTERONE (Xiromed), TESTOSTERONE (Zydus Pharmaceuticals USA), TESTOSTERONE GEL, 1% (Encube Ethicals Private Limited)

[Classification]
* Anatomical Therapeutic Chemical (ATC) classification > G GENITO URINARY SYSTEM AND SEX HORMONES > G03 SEX HORMONES AND MODULATORS OF THE GENITAL SYSTEM > G03B ANDROGENS > G03BA 3-oxoandrosten (4) derivatives > G03BA03 Testosterone
* USP drug classification > Hormonal Agents, Stimulant/Replacement/Modifying (Sex Hormones/Modifiers) > Androgens > Testosterone
* Classification of Japanese OTC drugs > Agents for  urogenital organs and anus > 31 Other drugs for  urogenital organs and anus
* Classification of Japanese OTC drugs > Agents for integumentary system > 61 Other agents for integumentary system
* Risk category of Japanese OTC drugs > First-class OTC drugs > Inorganic and organic chemicals > Testosterone
* Drug groups > Hormonal agent > DG01590  Androgen receptor agonist > DG00460  Testosterone
* Drug groups > Hormonal agent > DG02006  Testosterone > DG00460  Testosterone
* Target-based classification of drugs > Nuclear receptors > Estrogen like receptors > 3-Ketosteroid receptor > NR3C4 (AR)

[Comment]
* Same as: C00535
* ATC code: G03BA03
* Chemical structure group: DG00460
* Product (DG00460): D00075<US> D00957<US> D00958<JP/US> D06087<US>

[Cross-references]
* CAS: 58-22-0
* PubChem: 7847143
* PDB-CCD: TES[PDBj]
* LigandBox: D00075
* NIKKAJI: J4.590J
